Possible Homo sapiens genes, matched automatically to the figure's text: PGF, FLNA, TNF, TRAF2, FAS, MAX, MEF2C, NLK

Caption: Blue box nodes represent downregulated mRNAs, pink box nodes represent upregulated mRNAs, and blue cycle nodes represent downregulated miRNAs.
Paper: Integrated miRNA-mRNA Analysis Revealing the Potential Roles of miRNAs in Chordomas. Cheng Long, et al. PLoS One. 2013;8(6):e66676. PMC3691184, F5
Pathway figure: Integrated miRNA-mRNA Analysis Revealing the Potential Roles of miRNAs in Chordomas
